Organism: Pseudomonas aeruginosa PAO1
Location: Cytoplasmic Membrane
General function: cellular response to nitric oxide
Specific function: diguanylate cyclase activity, cyclic-guanylate-specific phosphodiesterase activity, diguanylate cyclase activity, cyclic-guanylate-specific phosphodiesterase activity

Protein: MucR (mucR, PA1727)